EC 2.4.1.129: peptidoglycan glycosyltransferase (BRENDA) (part 3 of 4)
Reaction: [GlcNAc-(1->4)-Mur2Ac(oyl-L-Ala-gamma-D-Glu-L-Lys-D-Ala-D-Ala)]n-diphosphoundecaprenol + GlcNAc-(1->4)-Mur2Ac(oyl-L-Ala-gamma-D-Glu-L-Lys-D-Ala-D-Ala)-diphosphoundecaprenol = [GlcNAc-(1->4)-Mur2Ac(oyl-L-Ala-gamma-D-Glu-L-Lys-D-Ala-D-Ala)]n+1-diphosphoundecaprenol + undecaprenyl diphosphate

kcat/KM:
- 1.8 mM-1 s-1 for [GlcNAc-(1-4)-Mur2Ac(oyl-L-Ala-gamma-D-Glu-(L)-meso-diaminopimelic acid-(L)-D-Ala-D-Ala)]n-diphosphoundecaprenol (mutant enzyme G242A); Escherichia coli [Terrak 2008b]
- 12.2 mM-1 s-1 for [GlcNAc-(1-4)-Mur2Ac(oyl-L-Ala-gamma-D-Glu-(L)-meso-diaminopimelic acid-(L)-D-Ala-D-Ala)]n-diphosphoundecaprenol (mutant enzyme R372A); Escherichia coli [Terrak 2008b]
- 174 mM-1 s-1 for [GlcNAc-(1-4)-Mur2Ac(oyl-L-Ala-gamma-D-Glu-L-Lys-D-Ala-D-Ala)]n-diphosphoundecaprenol (purified wild type enzyme); Escherichia coli [Sung 2009]
- 3.6 mM-1 s-1 for [GlcNAc-(1-4)-Mur2Ac(oyl-L-Ala-gamma-D-Glu-(L)-meso-diaminopimelic acid-(L)-D-Ala-D-Ala)]n-diphosphoundecaprenol (mutant enzyme E290Q); Escherichia coli [Terrak 2008b]
- 36.5 mM-1 s-1 for [GlcNAc-(1-4)-Mur2Ac(oyl-L-Ala-gamma-D-Glu-(L)-meso-diaminopimelic acid-(L)-D-Ala-D-Ala)]n-diphosphoundecaprenol (mutant enzyme K287A); Escherichia coli [Terrak 2008b]
- 39 mM-1 s-1 for [GlcNAc-(1-4)-Mur2Ac(oyl-L-Ala-gamma-D-Glu-(L)-meso-diaminopimelic acid-(L)-D-Ala-D-Ala)]n-diphosphoundecaprenol (wild type enzyme PBP1b); Escherichia coli [Terrak 2008b]
- 4.7 mM-1 s-1 for [GlcNAc-(1-4)-Mur2Ac(oyl-L-Ala-gamma-D-Glu-(L)-meso-diaminopimelic acid-(L)-D-Ala-D-Ala)]n-diphosphoundecaprenol (mutant enzyme H240Q); Escherichia coli [Terrak 2008b]
- 5.6 mM-1 s-1 for [GlcNAc-(1-4)-Mur2Ac(oyl-L-Ala-gamma-D-Glu-(L)-meso-diaminopimelic acid-(L)-D-Ala-D-Ala)]n-diphosphoundecaprenol (mutant enzyme D234N); Escherichia coli [Terrak 2008b]
- 6.3 mM-1 s-1 for [GlcNAc-(1-4)-Mur2Ac(oyl-L-Ala-gamma-D-Glu-(L)-meso-diaminopimelic acid-(L)-D-Ala-D-Ala)]n-diphosphoundecaprenol (mutant enzyme S266A); Escherichia coli [Terrak 2008b]
- 9.2 mM-1 s-1 for [GlcNAc-(1-4)-Mur2Ac(oyl-L-Ala-gamma-D-Glu-(L)-meso-diaminopimelic acid-(L)-D-Ala-D-Ala)]n-diphosphoundecaprenol (mutant enzyme N312A); Escherichia coli [Terrak 2008b]

Function:
- domain architecture of PBP1a; Streptococcus pneumoniae [Tsui 2016]
- overall fold and active site of wild-type and mutant GTases; Staphylococcus aureus [Dahmane 2018]
- the enzyme contain a conserved hydrophobic surface that mediates its interaction with the cytoplasmic membrane and renders the purified protein polydisperse. Quantitative binding study of the MtgA by surface plasmon resonance; Staphylococcus aureus [Bury 2015]
- the single MltG(Y488D) change suppresses the requirement for PBP2b, MreCD, RodZ and RodA; Streptococcus pneumoniae [Tsui 2016]
- evolution (Streptococcus pneumoniae contains three class A (PBP1a, PBP2a and PBP1b) and two class B (PBP2x and PBP2b) enzymes. PBP1a and PBP2a are not equivalent); Streptococcus pneumoniae [Tsui 2016]
- evolution (proteins with PGT activity occur as monofunctional glycosyltransferases (MGTs) and as bifunctional penicillin-binding proteins (PBPs) designated as class A PBPs); Staphylococcus aureus, Escherichia coli [Mesleh 2016]
- evolution (proteins with PGT activity occur as monofunctional glycosyltransferases (MGTs) and as bifunctional penicillin-binding proteins (PBPs) designated as class A PBPs. Both forms contain a single transmembrane span at the N-terminus followed by the glycosyltransferase domain. In the class A PBPs, the C-terminus contains the transpeptidase domain. Bacterial species typically have multiple forms of these enzymes. Escherichia coli has 3 class A PBPs (PBP1a, PBP1b, and PBP1c) and 2 MGT proteins); Escherichia coli [Mesleh 2016]
- evolution (proteins with PGT activity occur as monofunctional glycosyltransferases (MGTs) and as bifunctional penicillin-binding proteins (PBPs) designated as class A PBPs. Both forms contain a single transmembrane span at the N-terminus followed by the glycosyltransferase domain. In the class A PBPs, the C-terminus contains the transpeptidase domain. Bacterial species typically have multiple forms of these enzymes. Staphylococcus aureus has a single class A PBP (PBP2) and 2 MGT proteins (SgtA, SgtB/MGT)); Staphylococcus aureus [Mesleh 2016]
- evolution (the enzyme belongs to the glycosyltransferases of family 51 (GT51), the glycosyltransferases of family 51 are essential enzymes found in bacteria with peptidoglycan cell wall. They exist in two forms: as a monofunctional domain or linked to the N-terminal end of penicillin-binding (PB) domain in bifunctional PB proteins. Both forms catalyze the polymerization of lipid II (undecaprenyl pyrophosphate-MurNAc(pentapeptide)-GlcNAc) precursor to form linear glycan chains); Staphylococcus aureus [Bury 2015]
- evolution (the enzyme belongs to the peptidoglycan glycosyltransferase family 51); Staphylococcus aureus [Dahmane 2018]
- malfunction (DELTAmltG mutants in unencapsulated strains accumulate inactivation mutations of class A PBP1a. The reduction of cell width and size of DELTApbp1a mutants compared to those of wild-type parent cells. Mutations in pbp1a suppress the DELTAmltG mutations); Streptococcus pneumoniae [Tsui 2016]
- malfunction (an Staphylococcus aureus sgtB transposon mutant, with the monofunctional peptidoglycan glycosyltransferase SgtB inactivated, display a 4fold increase in the MIC of oxacillin, suggesting that alterations in the peptidoglycan structure can help bacteria compensate for the lack of lipoteichoic acid (LTA). Muropeptide analysis of peptidoglycans isolated from a wild-type strain and sgtB mutant strain does not reveal any sizable alterations in the peptidoglycan structure. In contrast, the peptidoglycan isolated from an LTA-negative ltaS mutant strain shows a significant reduction in the fraction of highly cross-linked peptidoglycan, which is partially rescued in the sgtB ltaS double mutant suppressor strain. Introduction of SgtB or MazE in the respective suppressor strain results in growth arrest. Increased resistance of the sgtB mutant to oxacillin. The increase in peptidoglycan cross-linking potentially strengthens the cell wall to better sustain the high internal turgor pressure and might be at least partly responsible for the observed growth improvement); Staphylococcus aureus [Karinou 2019]
- malfunction (inhibition of the enzyme blocks peptidoglycan synthesis and leads to bacterial lysis and death); Staphylococcus aureus [Bury 2015]
- malfunction (mutations that inactivate the pneumococcal YceG-domain protein, Spd_1346 (renamed MltG), remove the requirement for PBP2b. DELTAmltG mutants in unencapsulated strains accumulate inactivation mutations of class A PBP1a, which possesses TP and transglycosylase (TG) activities); Streptococcus pneumoniae [Tsui 2016]
- metabolism (the pneumococcal YceG-domain protein MltG releases anchored peptidoglycan (PG) glycan strands synthesized by PBP1a for crosslinking by a PBP2b:RodA complex in peripheral PG synthesis); Streptococcus pneumoniae [Tsui 2016]
- metabolism the enzyme also functions as an activity enhancer of SpoIIP which generates its substrate; Bacillus subtilis [Morlot 2010]
- physiological function (MtgA localizes at the division site of Escherichia coli cells that are deficient in PBP1b and produce a thermosensitive PBP1a and is able to interact with three constituents of the divisome, PBP3, FtsW, and FtsN in peptidoglycan assembly during the cell cycle); Escherichia coli [Derouaux 2008]
- physiological function (PGT catalyzes the polymerization of lipid II to form the bacterial cell wall); Aquifex aeolicus [Perlstein 2010]
- physiological function (Staphylococcus aureus has a typical Gram-positive cell envelope, which consists of a cytoplasmic membrane surrounded by a thick peptidoglycan layer. The peptidoglycan layer is a dynamic macromolecular structure that undergoes constant cycles of polymerization and hydrolysis to allow bacteria to grow and to divide. It is composed of glycan chains made of alternating N-acetylglucosamine and N-acetylmuramic acid residues connected by peptide bridges. This mesh-like sacculus is able to protect the cell from environmental threats while withstanding the high internal osmotic pressure. The final steps of peptidoglycan synthesis are catalyzed by enzymes termed penicillin binding proteins (PBPs) and coordinated actions of these enzymes are crucial for cell survival. PBPs with glycosyltransferase and transpeptidase activities polymerize the glycan chains and form peptide cross-bridges, while monofunctional transpeptidases, e.g. the monofunctional peptidoglycan glycosyltransferase SgtB in Staphylococcus aureus, have only the former activity. Important function of lipoteichoic acid (LTA) in cell wall integrity through its necessity for proper peptidoglycan assembly); Staphylococcus aureus [Karinou 2019]
- physiological function (bifunctional penicillin-binding proteins (PBPs) proceed and catalyze the transglycosylation and transpeptidation. Bifunctional PBPs have both glycosyltransferase and transpeptidase catalytic sites that are located at N-terminus and C-terminus, respectively. In transglycosylation step, the glycosyltransferase polymerizes disaccharide phospholipid lipid II into polysaccharide strands. These oligosaccharide strands are cross-linked by transpeptidase to form peptidoglycans in the next transpeptidation step); Staphylococcus aureus, Bacillus subtilis [Wang 2014]
- physiological function (isoform PBP3 is required for localization of MurG to division site); Escherichia coli [Lovering 2008a]
- physiological function (pbp-1C gene regulates in vitro growth and cell morphology, whereas pbp-1A, pbp-1B, and pbp-2 genes are essential for viability of Brucella melitensis); Brucella melitensis [Bandara 2009]
- physiological function (peptidoglycan (PG) is composed of glycan chains of beta-1-4-linked N-acetylmuramic acid (MurNAc) and N-acetylglucosamine (GlcNAc) sugars that are crosslinked by PG peptides. Pneumococcal PG provides the major scaffold for the covalent attachment of wall-teichoic acid (WTA), capsule and surface proteins linked by sortases, many of which are virulence factors. Class A PBP1a, which possesses TP and transglycosylase (TG) activities); Streptococcus pneumoniae [Tsui 2016]
- physiological function (peptidoglycan (PG) is composed of glycan chains of beta-1-4-linked N-acetylmuramic acid (MurNAc) and N-acetylglucosamine (GlcNAc) sugars that are crosslinked by PG peptides. Pneumococcal PG provides the major scaffold for the covalent attachment of wall-teichoic acid (WTA), capsule and surface proteins linked by sortases, many of which are virulence factors. In the pathogen Streptococcus pneumoniae (pneumococcus), side-wall (peripheral) peptidoglycan (PG) synthesis emanates from midcells and is catalyzed by the essential class B penicillin-binding protein PBP2b transpeptidase (TP). Class B PBP2x and PBP2b are essential for growth and required for septal and peripheral PG synthesis, respectively, in dividing Streptococcus pneumoniae cells. Pbp2b is essential in unencapsulated or encapsulated wild-type D39 strains); Streptococcus pneumoniae [Tsui 2016]
- physiological function (peptidoglycan glycosyltransferase (PGT) transfers the disaccharide-peptide of lipid II to the growing glycan chain in bacterial cell wall synthesis); Escherichia coli [Wang 2020]
- physiological function (peptidoglycan glycosyltransferases (GTases) of family 51 are essential enzymes for the synthesis of the glycan chains of the bacterial cell wall. Enzyme MtgA converts lipid II substrate into glycan chains); Staphylococcus aureus [Dahmane 2018]
- physiological function (synthesis of bacterial cell wall requires the concerted action of peptidoglycan glycosyltransferases (PGT, also known as peptidoglycan transglycosylases) and transpeptidases. The PGT enzymes transfer the disaccharide-peptide from the lipid II substrate onto the growing glycan chain allowing TP enzymes to crosslink peptides from adjacent chains. The lipid II substrate is anchored into the cell membrane through an undecaprenyl (C55) tail. Each round of catalysis results in the extension of the peptidoglycan chain by two saccharides and in the release of undecaprenyl diphosphate (C55PP)); Staphylococcus aureus, Escherichia coli [Mesleh 2016]
- physiological function (the PGT enzymes transfer the disaccharide-peptide from the lipid II substrate onto the growing glycan chain allowing transpeptidase enzymes to crosslink peptides from adjacent chains. The lipid II substrate is anchored into the cell membrane through an undecaprenyl (C55) tail. The enzymatic reaction is thought to occur at the surface of the membrane); Staphylococcus aureus, Escherichia coli [Mesleh 2016]
- physiological function (the enzyme catalyze the polymerization of lipid II to form linear glycan chains, which, after cross linking by the transpeptidases, form the net-like peptidoglycan macromolecule, which encases bacteria and protects them from rupture under their high cytoplasmic pressure); Staphylococcus aureus [Bury 2015]
- physiological function (the enzyme is involved in synthesis of peptidoglycan, a key cell wall component in nearly all bacteria, protecting the cell from bursting by its internal turgor and maintaining cell shape. Peptidoglycan consists of glycan strands connected by short peptides and forms a continuous, mesh-like structure around the cytoplasmic membrane, called the sacculus. In Gram-negative species, such as Escherichia coli, the sacculus is made of a mainly single layer of peptidoglycan with a thickness of 3-6 nm. The glycan strands are made of alternating N-acetylglucosamine (GlcNAc) and N-acetylmuramic acid (MurNAc) residues linked by beta-1,4 glyosidic bonds. The peptides contain L- and D-amino acids and are linked to MurNAc residues. The sequence is L-Ala-D-iGlu-m-Dap-D-Ala-D-Ala (m-Dap, meso-diaminopimelic acid). During cell growth and division, the surface of the sacculus is enlarged by the incorporation of new peptidoglycan material. In this process, the precursor lipid II (undecaprenyl-diphosphoryl-MurNAc(pentapeptide)-GlcNAc) is polymerized by the glycosyltransferase reaction of the GTase domain of enzyme PBP1B); Escherichia coli [Egan 2015]
- physiological function (the majority of bacteria surround their cytoplasmic membrane with a peptidoglycan sacculus, a continuous layer that is required to maintain cell shape and osmotic stability. The basic chemical structure of peptidoglycan is well known, glycan strands consisting of alternating N -acetylglucosamine (GlcNAc) and N-acetylmuramic acid (MurNAc) residues connected by short stem peptides protruding from MurNAc. Peptides of neighboring glycan strands may be connected (i.e. cross-linked) forming a net-like layer. Peptide cross-links are formed by DD-transpeptidases. DD-transpeptidases covalently bind beta-lactam antibiotics such as penicillin, and are hence named penicillin-binding proteins (PBPs). Most bacteria possess several peptidoglycan synthases capable of catalyzing the glycosyltransferase (GTase) and/or transpeptidase (TPase) reactions. The Gram negative model organism Escherichia coli has three enzymes capable of performing both reactions, so-called bifunctional synthases: PBP1A, PBP1B, and PBP1C, two monofunctional transpeptidases, PBP2 and PBP3, and the monofunctional glycosyltransferase MtgA. The main peptidoglycan synthesis activity in the cell is provided by the semi-redundant PBP1A and PBP1B in consort with the transpeptidases PBP2 and PBP3, latter have essential roles in cell elongation and division, respectively. PBP1C and MtgA are dispensable for growth); Escherichia coli [Egan 2016]

Localisation:
- cell envelope; Escherichia coli [Van Heijenoort 2001]
- cell surface; Staphylococcus aureus, Escherichia coli [Mesleh 2016]
- cell wall; Escherichia coli, Bacillus subtilis [Derouaux 2008, Morlot 2010]
- cytoplasm (isoforms PBP-1A, PBP-1B, and PBP-2); Brucella melitensis [Bandara 2009]
- cytoplasmic membrane; Pseudomonas aeruginosa [de Leon 2010]
- membrane; Priestia megaterium, Escherichia coli, Staphylococcus aureus, Micrococcus luteus, Streptococcus pneumoniae [Taku 1982, Ishino 1981, Park 1984, Nakagawa 1984, Park 1985, Ramachandran 2006, Sung 2009, Karinou 2019, Egan 2016, Tsui 2016]
- membrane (the PGT domain of penicillin-binding protein is anchored on the outer surface of the bacterial cell membrane by a transmembrane helix); Escherichia coli [Wang 2020]
- membrane (transmembrane protein); Streptococcus pneumoniae [Tsui 2016]
- peptidoglycan-based cell wall (murein sacculus); Staphylococcus aureus, Escherichia coli [Bury 2015, Egan 2015]
- periplasm; Pseudomonas aeruginosa [de Leon 2010]
- periplasmic space (isoform PBP-1C); Brucella melitensis [Bandara 2009]

Variants:
- construction of DELTA pbp2A deletion mutants. Domain architecture of PBP1a, TP active site motifs and mapped mutations in gene pbp1a in DELTAmltG suppressor strains. DELTApbp2A/DELTAmltG mutant phenotype, overview; Streptococcus pneumoniae [Tsui 2016]
- construction of DELTA pbp2B deletion mutants. Mutations in spd_1346 (mltG) suppress a DELTApbp2b deletion mutation. DELTApbp2B/DELTAmltG mutant phenotype, overview; Streptococcus pneumoniae [Tsui 2016]
- construction of the MtgA (D68-R269) mutant lacking the transmembrane segment; Staphylococcus aureus [Dahmane 2018]
- introduction of wild-type and mutant SgtBs in a wild-type Staphylococcus aureus strain and in an ltaS mutant strain (ANG2135) deficient in lipoteichoic acid (LTA). Growth and cell morphology of wild-type and mutant strains. Introduction of SgtB or MazE in the respective suppressor strain results in growth arrest. Inactivation of MazE or SgtB is sufficient to allow Staphylococcus aureus to grow in the absence of LTA. Inactivation of SgtB leading to an increase in peptidoglycan cross-linking in an LTA-negative Staphylococcus aureus strain. Increased resistance of the sgtB mutant to oxacillin; Staphylococcus aureus [Karinou 2019]
- ponA is synthesized with the addition of ribosome binding site (AGGAGGT) and linker (AAAACAT) upstream of the Met1 codon. This construct is inserted at the XbaI and HindIII sites of pACT3 (21), generating pMCC1, with PBP1a expression under control of the tac promoter. pMCC1 and pACT3 are transformed into hyperpermeable Escherichia coli isolate generating CBS-3546 and CBS-3567, respectively; Escherichia coli [Mesleh 2016]
- D234N (the mutant shows 14% of wild type activity); Escherichia coli [Terrak 2008b]
- E100Q (mutant of the soluble form of Staphylococcus aureus MGT devoid of its membrane anchor, called SauH6-MGT. glycosyltransferase activity of the mutant is reduced 500fold compared to the wild type); Staphylococcus aureus [Terrak 2006]
- E100Q (site-directed mutagenesis, E100Q binds moenomycin A in the same order of magnitude as the wild-type); Staphylococcus aureus [Bury 2015]
- E233Q (mutation inactivates the transglycosylase domain); Escherichia coli [Terrak 1999]
- E233Q (the mutant shows 0.2% of wild type activity); Escherichia coli [Terrak 2008b]
- E290Q (the mutant shows 2% of wild type activity); Escherichia coli [Terrak 2008b]
- E78A the mutant shows 89% sporulation efficiency compared to the wild type enzyme; Bacillus subtilis [Morlot 2010]
- E83A (mutant with undetectable activity); Aquifex aeolicus [Yuan 2008]
- E88A the mutant is severely impaired in sporulation efficiency (0.01% efficiency compared to the wild type enzyme); Bacillus subtilis [Morlot 2010]
- E96A the mutant shows wild type sporulation efficiency; Bacillus subtilis [Morlot 2010]
- F104A (site-directed mutagenesis, the binding response for F104A is drastically decreased compared to the wild-type); Staphylococcus aureus [Bury 2015]
- F120S (site-directed mutagenesis, modification of the residue within the hydrophobic region of enzyme MtgA yields monodisperse forms of the protein with apparently no change in its secondary structure content, but at the expense of the enzyme function. Mutation F120S may affect the outer helix transition/conformational change during catalysis); Staphylococcus aureus [Bury 2015]
- F150S (site-directed mutagenesis, insoluble mutant); Staphylococcus aureus [Bury 2015]
- F158S (site-directed mutagenesis); Staphylococcus aureus [Bury 2015]
- F237A (mutant with completely abolished activity); Escherichia coli [Terrak 2008b]
- F237A (no activity in vitro); Escherichia coli [Terrak 2008b]
- G242A (the mutant shows 4% of wild type activity); Escherichia coli [Terrak 2008b]
- G264L (no activity in vitro); Escherichia coli [Terrak 2008b]
- G494E (naturally occuring mutation, the mutant cannot be transformed with a DELTApbp2a deletion and shows the small-cell phenotype characteristic of DELTApbp1a mutants, reduced activity compared to wild-type); Streptococcus pneumoniae [Tsui 2016]
- H240A (mutant with completely abolished activity); Escherichia coli [Terrak 2008b]
- H240Q (the mutant shows 7% of wild type activity); Escherichia coli [Terrak 2008b]
- H297A the mutant is severely impaired in sporulation efficiency (0.02% efficiency compared to the wild type enzyme); Bacillus subtilis [Morlot 2010]
- K124A (mutant shows 5fold reduced activity compared to the wild type enzyme); Aquifex aeolicus [Yuan 2008]
- K137A (mutant with undetectable activity); Aquifex aeolicus [Yuan 2008]
- K274A (no activity in vitro); Escherichia coli [Terrak 2008b]
- K287A (the mutant shows 63% of wild type activity); Escherichia coli [Terrak 2008b]
- K99A the mutant shows wild type sporulation efficiency; Bacillus subtilis [Morlot 2010]
- L112N (site-directed mutagenesis); Staphylococcus aureus [Bury 2015]
- L119N (site-directed mutagenesis, modification of the residue within the hydrophobic region of enzyme MtgA yields monodisperse forms of the protein with apparently no change in its secondary structure content, but at the expense of the enzyme function. Mutation L119N may affect the outer helix transition/conformational change during catalysis); Staphylococcus aureus [Bury 2015]
- L119N/F120S/E100Q (structure of MtgA in complex with moenomycin A bound to the donor site, PDB 3HZS); Staphylococcus aureus [Bury 2015]
- N224W (site-directed mutagenesis, the mutant shows the same stability and expression level as the wild-type, the catalytic activity of the mutant is reduced by 95%, the sensitivity to inhibitor moenomycin A is also reduced); Staphylococcus aureus [Dahmane 2018]
- N312A (mutant with completely abolished activity); Escherichia coli [Terrak 2008b]
- N526K (the mutant shows decreased susceptibility toward ampicillin and amoxicillin); Haemophilus influenzae [Shuel 2009]
- Q101A the mutant shows 89% sporulation efficiency compared to the wild type enzyme; Bacillus subtilis [Morlot 2010]
- Q121A (mutant with undetectable activity); Aquifex aeolicus [Yuan 2008]
- Q271A (no activity in vitro); Escherichia coli [Terrak 2008b]
- Q303A the mutant shows 88% sporulation efficiency compared to the wild type enzyme; Bacillus subtilis [Morlot 2010]
- R106A the mutant is severely impaired in sporulation efficiency (0.05% efficiency compared to the wild type enzyme); Bacillus subtilis [Morlot 2010]
- R132A (mutant with barely detectable activity (about 3% of wild type)); Aquifex aeolicus [Yuan 2008]
- R269A the mutant shows 86% sporulation efficiency compared to the wild type enzyme; Bacillus subtilis [Morlot 2010]
- R372A (the mutant shows 19% of wild type activity); Escherichia coli [Terrak 2008b]
- S116A (mutant shows 10fold reduced activity compared to the wild type enzyme); Aquifex aeolicus [Yuan 2008]
- S266A (the mutant displays 11% of wild type activity); Escherichia coli [Terrak 2008b]
- S276A the mutant shows 93% sporulation efficiency compared to the wild type enzyme; Bacillus subtilis [Morlot 2010]
- S89F (naturally occuring mutation, reduced activity compared to wild-type. The mutant can be transformed with a DELTApbp2a deletion. pbp1a(S89F) mutants shows an intermediate size); Streptococcus pneumoniae [Tsui 2016]
- T164A the mutant shows 73% sporulation efficiency compared to the wild type enzyme; Bacillus subtilis [Morlot 2010]
- T188A the mutant shows 33% sporulation efficiency compared to the wild type enzyme; Bacillus subtilis [Morlot 2010]
- T244W (site-directed mutagenesis, the mutant shows the same stability and expression level as the wild-type, the catalytic activity of the mutant is reduced by 86%, the sensitivity to inhibitor moenomycin A is also reduced); Staphylococcus aureus [Dahmane 2018]
- T267A (no activity in vitro); Escherichia coli [Terrak 2008b]
- V154S (site-directed mutagenesis); Staphylococcus aureus [Bury 2015]
- Y171A the mutant shows 71% sporulation efficiency compared to the wild type enzyme; Bacillus subtilis [Morlot 2010]
- Y181W (site-directed mutagenesis, the mutant shows the same stability and expression level as the wild-type, while the catalytic activity of the mutant is reduced by 78%, the sensitivity to inhibitor moenomycin A is also reduced); Staphylococcus aureus [Dahmane 2018]
- Y201A the mutant shows 87% sporulation efficiency compared to the wild type enzyme; Bacillus subtilis [Morlot 2010]
- Y310F (no activity in vitro); Escherichia coli [Terrak 2008b]
- Y323A the mutant is severely impaired in sporulation efficiency (0.01% efficiency compared to the wild type enzyme); Bacillus subtilis [Morlot 2010]
- Y324A the mutant is severely impaired in sporulation efficiency (0.02% efficiency compared to the wild type enzyme); Bacillus subtilis [Morlot 2010]
- Y80A the mutant shows 70% sporulation efficiency compared to the wild type enzyme; Bacillus subtilis [Morlot 2010]

References:
[Taku 1982] Taku, A.; Stuckey, M.; Fan, D.P. Purification of the peptidoglycan transglycosylase of Bacillus megaterium (1982), J. Biol. Chem., 257, 5018-5022.
[Ishino 1981] Ishino, F.; Matsuhashi, M. Peptidoglycan synthetic enzyme activities of highly purified penicillin-binding protein 3 in Escherichia coli: a septum-forming reaction sequence (1981), Biochem. Biophys. Res. Commun., 101, 905-911.
[Park 1984] Park, W.; Matsuhashi, M. Staphylococcus aureus and Micrococcus luteus peptidoglycan transglycosylases that are not penicillin-binding proteins (1984), J. Bacteriol., 157, 538-544.
[Nakagawa 1984] Nakagawa, J.; Tamaki, S.; Tomioka, S.; Matsuhashi, M. Functional biosynthesis of cell wall peptidoglycan by polymorphic bifunctional polypeptides. Penicillin-binding protein 1Bs of Escherichia coli with activities of transglycosylase and transpeptidase (1984), J. Biol. Chem., 259, 13937-13946.
[Park 1985] Park, W.; Seto, H.; Hakenbeck, R.; Matsuhashi, M. Major peptidoglycan transglycosylase activity in Streptococcus pneumoniae that is not a penicillin-binding protein (1985), FEMS Microbiol. Lett., 27, 45-48.
[Van Heijenoort 2001] Van Heijenoort, J. Formation of the glycan chains in the synthesis of bacterial peptidoglycan (2001), Glycobiology, 11, 25R-36R.
[Terrak 1999] Terrak, M.; Ghosh, T.G.; van Heijenoort, J.; et al. The catalytic, glycosyl transferase and acyl transferase modules of the cell wall peptidoglycan-polymerizing penicillin-binding protein 1b of Escherichia coli (1999), Mol. Microbiol., 34, 350-364.
[Ramachandran 2006] Ramachandran, V.; Chandrakala, B.; Kumar, V.P.; Usha, V.; Solapure, S.M.; de Sousa, S.M. Screen for inhibitors of the coupled transglycosylase-transpeptidase of peptidoglycan biosynthesis in Escherichia coli (2006), Antimicrob. Agents Chemother., 50, 1425-1432.
[Terrak 2006] Terrak, M.; Nguyen-Disteche, M. Kinetic characterization of the monofunctional glycosyltransferase from Staphylococcus aureus (2006), J. Bacteriol., 188, 2528-2532.
[Yuan 2008] Yuan, Y.; Fuse, S.; Ostash, B.; Sliz, P.; Kahne, D.; Walker, S. Structural analysis of the contacts anchoring moenomycin to peptidoglycan glycosyltransferases and implications for antibiotic design (2008), ACS Chem. Biol., 3, 429-436.
[Lovering 2008a] Lovering, A.L.; Gretes, M.; Strynadka, N.C. Structural details of the glycosyltransferase step of peptidoglycan assembly (2008), Curr. Opin. Struct. Biol., 18, 534-543.
[Shuel 2009] Shuel, M.L.; Tsang, R.S. Canadian beta-lactamase-negative Haemophilus influenzae isolates showing decreased susceptibility toward ampicillin have significant penicillin binding protein 3 mutations (2009), Diagn. Microbiol. Infect. Dis., 63, 379-383.
[Perlstein 2010] Perlstein, D.; Wang, T.; Doud, E.; Kahne, D.; Walker, S. The role of the substrate lipid in processive glycan polymerization by the peptidoglycan glycosyltransferases (2010), J. Am. Chem. Soc., 132, 48-49.
[Derouaux 2008] Derouaux, A.; Wolf, B.; Fraipont, C.; Breukink, E.; Nguyen-Disteche, M.; Terrak, M. The monofunctional glycosyltransferase of Escherichia coli localizes to the cell division site and interacts with penicillin-binding protein 3, FtsW, and FtsN (2008), J. Bacteriol., 190, 1831-1834.
[Terrak 2008b] Terrak, M.; Sauvage, E.; Derouaux, A.; Dehareng, D.; Bouhss, A.; Breukink, E.; Jeanjean, S.; Nguyen-Disteche, M. Importance of the conserved residues in the peptidoglycan glycosyltransferase module of the class A penicillin-binding protein 1b of Escherichia coli (2008), J. Biol. Chem., 283, 28464-28470.
[Sung 2009] Sung, M.T.; Lai, Y.T.; Huang, C.Y.; Chou, L.Y.; Shih, H.W.; Cheng, W.C.; Wong, C.H.; Ma, C. Crystal structure of the membrane-bound bifunctional transglycosylase PBP1b from Escherichia coli (2009), Proc. Natl. Acad. Sci. USA, 106, 8824-8829.
[Bandara 2009] Bandara, A.; Schurig, G.; Sriranganathan, N.; Prasad, R.; Boyle, S. The putative penicillin-binding proteins 1 and 2 are important for viability, growth and cell morphology of Brucella melitensis (2009), Vet. Microbiol., 133, 387-393.
[Morlot 2010] Morlot, C.; Uehara, T.; Marquis, K.; Bernhardt, T.; Rudner, D. A highly coordinated cell wall degradation machine governs spore morphogenesis in Bacillus subtilis (2010), Genes Dev., 24, 411-422.
[de Leon 2010] de Leon, S.R.; Daniels, K.; Clarke, A.J. Production and purification of the penicillin-binding protein 3 from Pseudomonas aeruginosa (2010), Protein Expr. Purif., 73, 177-183.
[Bury 2015] Bury, D.; Dahmane, I.; Derouaux, A.; Dumbre, S.; Herdewijn, P.; Matagne, A.; Breukink, E.; Mueller-Seitz, E.; Petz, M.; Terrak, M. Positive cooperativity between acceptor and donor sites of the peptidoglycan glycosyltransferase (2015), Biochem. Pharmacol., 93, 141-150.
[Wang 2014] Wang, Y.; Chan, F.Y.; Sun, N.; Lui, H.K.; So, P.K.; Yan, S.C.; Chan, K.F.; Chiou, J.; Chen, S.; Abagyan, R.; Leung, Y.C.; Wong, K.Y. Structure-based design, synthesis, and biological evaluation of isatin derivatives as potential glycosyltransferase inhibitors (2014), Chem. Biol. Drug Des., 84, 685-696.
[Mesleh 2016] Mesleh, M.F.; Rajaratnam, P.; Conrad, M.; Chandrasekaran, V.; Liu, C.M.; Pandya, B.A.; Hwang, Y.S.; Rye, P.T.; Muldoon, C.; Becker, B.; Zuegg, J.; Meutermans, W.; Moy, T.I. Targeting bacterial cell wall peptidoglycan synthesis by inhibition of glycosyltransferase activity (2016), Chem. Biol. Drug Des., 87, 190-199.
[Egan 2015] Egan, A.J.; Biboy, J.; vant Veer, I.; Breukink, E.; Vollmer, W. Activities and regulation of peptidoglycan synthases (2015), Philos. Trans. R. Soc. Lond. B Biol. Sci., 370, 20150031.
[Dahmane 2018] Dahmane, I.; Montagner, C.; Matagne, A.; Dumbre, S.; Herdewijn, P.; Terrak, M. Peptidoglycan glycosyltransferase-ligand binding assay based on tryptophan fluorescence quenching (2018), Biochimie, 152, 1-5 .
[Wang 2020] Wang, Y.; Cheong, W.L.; Liang, Z.; So, L.Y.; Chan, K.F.; So, P.K.; Chen, Y.W.; Wong, W.L.; Wong, K.Y. Hydrophobic substituents on isatin derivatives enhance their inhibition against bacterial peptidoglycan glycosyltransferase activity (2020), Bioorg. Chem., 97, 103710 .
[Karinou 2019] Karinou, E.; Schuster, C.F.; Pazos, M.; Vollmer, W.; Gruendling, A. Inactivation of the monofunctional peptidoglycan glycosyltransferase SgtB allows Staphylococcus aureus to survive in the absence of lipoteichoic acid (2019), J. Bacteriol., 201, e00574-18 .
[Egan 2016] Egan, A.J.; Vollmer, W. Continuous fluorescence assay for peptidoglycan glycosyltransferases (2016), Methods Mol. Biol., 1440, 171-184 .
[Tsui 2016] Tsui, H.C.; Zheng, J.J.; Magallon, A.N.; Ryan, J.D.; Yunck, R.; Rued, B.E.; Bernhardt, T.G.; Winkler, M.E. Suppression of a deletion mutation in the gene encoding essential PBP2b reveals a new lytic transglycosylase involved in peripheral peptidoglycan synthesis in Streptococcus pneumoniae D39 (2016), Mol. Microbiol., 100, 1039-1065 .